MNXR198773: R04638

Reaction: diphosphate (MNXM11) + Dihydroneopterin phosphate (MNXM1364434) + 2 H(+) (MNXM1) = 7,8-Dihydroneopterin 3'-triphosphate (MNXM1369356) + H2O (WATER)
Mass and charge balanced.
Compounds:
- diphosphate (MNXM11; chebi:33019), HO7P2, charge -3, SMILES [H]OP(=O)([O-])OP(=O)([O-])[O-]
- Dihydroneopterin phosphate (MNXM1364434; seedM:cpd03521), C9H12N5O7P, charge -2, SMILES NC1=NC(=O)C2=C(NCC(C(=O)[C@H](O)COP(=O)([O-])[O-])N2)N1
- H(+) (MNXM1; mnx:PROTON), H, charge 1, SMILES [H+]
- 7,8-Dihydroneopterin 3'-triphosphate (MNXM1369356; seedM:cpd02978), C9H13N5O13P3, charge -3, SMILES NC1=NC(=O)C2=C(NCC(C(=O)[C@H](O)COP(=O)([O-])OP(=O)([O-])OP(=O)([O-])O)N2)N1
- H2O (WATER; mnx:WATER), H2O, charge 0, SMILES [H]O[H]
EC numbers: 3.6.1.-; 3.6.1.67 (dihydroneopterin triphosphate diphosphatase)

The same reaction in each source database:
- ModelSEED rxn03173 (R04638; DNTPPA; Dihydroneopterintriphosphatepyrophosphatase): H2O + 7,8-Dihydroneopterin 3'-triphosphate = PPi + H+ + Dihydroneopterin phosphate
